Text mining of the figure suggests these Homo sapiens genes: SAT1, PAOX, SMOX, ODC1, SMS, SRM, AMD1, MTAP, TYMS

Caption: Key enzymes are italicized and underlined. TYMS, thymidylate synthase; TK1, thymidine kinase; MTHFR, methylenetetrahydrofolate reductase; AMD1, s-adenosylmethionine decarboxylase; ODC1, ornithine decarboxylase; SRM, spermidine synthase; SMS, spermine synthase; SAT1, spermidine/spermine N1-acetyltransferase; MTAP, methylthioadenosine phosphorylase; SLC3A2, solute carrier family 3 member 2.
Paper: Dietary folate levels alter the kinetics and molecular mechanism of prostate cancer recurrence in the CWR22 model. Hayley C. Affronti, et al. Oncotarget. 2017 Nov 28;8(61):103758-103774. PMC5732764, F1
Pathway figure: Dietary folate levels alter the kinetics and molecular mechanism of prostate cancer recurrence in the CWR22 model
